An enzyme class
Reactions measured:
- L-Histidine + S-Adenosyl-L-methionine <-> S-Adenosyl-L-homocysteine + N(pai)-Methyl-L-histidine
- S-Adenosyl-L-homocysteine + Ubiquinone <-> S-Adenosyl-L-methionine + 2-Hexaprenyl-3-methyl-5-hydroxy-6-methoxy-1,4-benzoquinone
- 3-Hydroxyanthranilate + Activated methyl group <-> 3-Methoxyanthranilate
- Serotonin + Activated methyl group <-> 5-Methoxytryptamine
- S-Adenosyl-L-methionine + N-Methyltyramine <-> S-Adenosyl-L-homocysteine + Hordenine
- Xanthurenic acid <-> 8-Methoxykynurenate
- S-Adenosyl-L-methionine + 2-Hydroxyestradiol-17beta <-> S-Adenosyl-L-homocysteine + 2-Methoxyestradiol-17beta
- Se-Adenosyl-L-selenomethionine + Ciliary neurotrophic factor receptor alpha <-> CH3-R + Se-Adenosyl-L-selenohomocysteine
- S-Adenosyl-L-methionine + 2-Hexaprenyl-6-hydroxyphenol <-> S-Adenosyl-L-homocysteine + 2-Hexaprenyl-6-methoxyphenol
- S-Adenosyl-L-methionine + 2-Hexaprenyl-6-methoxy-1,4-benzoquinone <-> S-Adenosyl-L-homocysteine + 2-Hexaprenyl-3-methyl-6-methoxy-1,4-benzoquinone
- S-Adenosyl-L-methionine + 2-Octaprenyl-6-hydroxyphenol <-> S-Adenosyl-L-homocysteine + 2-Octaprenyl-6-methoxyphenol
- S-Adenosyl-L-methionine + 2-Octaprenyl-6-methoxy-1,4-benzoquinone <-> S-Adenosyl-L-homocysteine + 2-Octaprenyl-3-methyl-6-methoxy-1,4-benzoquinone
- S-Adenosyl-L-methionine + 2-Demethylmenaquinone <-> S-Adenosyl-L-homocysteine + Menaquinone
- S-Adenosyl-L-methionine + 2-Demethylmenaquinone <-> S-Adenosyl-L-homocysteine + Phylloquinol
- Vitamin B12 + 2-Hydroxypropylphosphonate <-> 2-Phosphonoacetaldehyde + Methylcobalamin
- CH3-R + 1-Phenanthrol <-> Ciliary neurotrophic factor receptor alpha + 1-Methoxyphenanthrene
- H2O + S-Adenosyl-L-methionine + Cobalt-precorrin 5 <-> S-Adenosyl-L-homocysteine + Acetaldehyde + Cobalt-precorrin 6
- S-Adenosyl-L-methionine + Premithramycin A3' <-> H+ + S-Adenosyl-L-homocysteine + Premithramycin A3
- S-Adenosyl-L-methionine + 2-Phytyl-1,4-naphthoquinone <-> S-Adenosyl-L-homocysteine + Phylloquinone
- S-Adenosyl-L-methionine + GST-GAR <-> S-Adenosyl-L-homocysteine + Methylated GST-GAR
- S-Adenosyl-L-methionine + N-Acetylneuraminate <-> S-Adenosyl-L-homocysteine + N-Acetyl-8-O-methyl-neuraminate
- S-Adenosyl-L-methionine + N-Acetylneuraminyl alpha-2,3-lactose <-> S-Adenosyl-L-homocysteine + N-Acetyl-8-O-methyl-neuraminyl alpha2,3-lactose
- S-Adenosyl-L-methionine + (S)-Reticuline <-> S-Adenosyl-L-homocysteine + Laudanine
- S-Adenosyl-L-methionine + (R)-Reticuline <-> S-Adenosyl-L-homocysteine + Laudanine
- S-Adenosyl-L-methionine + Guaiacol <-> S-Adenosyl-L-homocysteine + Veratrole
- S-Adenosyl-L-methionine + (R)-Protosinomenine <-> S-Adenosyl-L-homocysteine + Laudanine
- S-Adenosyl-L-methionine + (R,S)-Isoorientaline <-> Unknown + S-Adenosyl-L-homocysteine
- S-Adenosyl-L-methionine + Isovanillic acid <-> Unknown + S-Adenosyl-L-homocysteine
- S-Adenosyl-L-methionine + WGGYSR(omega-N-monomethylarginine)GGYGGW <-> S-Adenosyl-L-homocysteine + WGGYSR(asymmetric omega-N,N-dimethylarginine)GGYGGW
- S-Adenosyl-L-methionine + WGGYSRGGYGGW <-> S-Adenosyl-L-homocysteine + WGGYSR(omega-N-monomethylarginine)GGYGGW
- S-Adenosyl-L-methionine + 1-(3-Chloro-2,4,6-trihydroxyphenyl)hexan-1-one <-> S-Adenosyl-L-homocysteine + 1-(3-Chloro-2,6-dihydroxy-4-methoxyphenyl)hexan-1-one
- S-Adenosyl-L-methionine + 1-(3,5-Dichloro-2,4,6-trihydroxyphenyl)hexan-1-one <-> S-Adenosyl-L-homocysteine + 1-(3,5-Dichloro-2,6-dihydroxy-4-methoxyphenyl)hexan-1-one
- S-Adenosyl-L-methionine + 1-(2-Methoxy-3,5-dichloro-4,6-dihydroxyphenyl)hexan-1-one <-> S-Adenosyl-L-homocysteine + 1-(2,4-Dimethoxy-3,5-dichloro-6-hydroxyphenyl)hexan-1-one
- ORF3 protein + Methyltransferase <-> ORF3 protein-Methyltransferase complex
- S-Adenosyl-L-methionine + tRNA(Cys)(GCA)-cytosine <-> S-Adenosyl-L-homocysteine + tRNA(Cys)(GCA)-5-methylcytosine
- S-Adenosyl-L-methionine + tRNA(Thr)(CGU)-cytosine <-> S-Adenosyl-L-homocysteine + tRNA(Thr)(CGU)-5-methylcytosine
- S-Adenosyl-L-methionine + tRNA(Thr)(GGU)-cytosine <-> S-Adenosyl-L-homocysteine + tRNA(Thr)(GGU)-5-methylcytosine
- S-Adenosyl-L-methionine + tRNA(Thr)(UGU)-cytosine <-> S-Adenosyl-L-homocysteine + tRNA(Thr)(UGU)-5-methylcytosine
- S-Adenosyl-L-methionine + tRNA(Ser)(UGA)-cytosine <-> S-Adenosyl-L-homocysteine + tRNA(Ser)(UGA)-5-methylcytosine
- S-Adenosyl-L-methionine + tRNA(Ser)(CGA)-cytosine <-> S-Adenosyl-L-homocysteine + tRNA(Ser)(CGA)-5-methylcytosine
- S-Adenosyl-L-methionine + tRNA(Ser)(GGA)-cytosine <-> S-Adenosyl-L-homocysteine + tRNA(Ser)(GGA)-5-methylcytosine
- S-Adenosyl-L-methionine + tRNA(Ser)(GCU)-cytosine <-> S-Adenosyl-L-homocysteine + tRNA(Ser)(GCU)-5-methylcytosine
- S-Adenosyl-L-methionine + tRNA(Asn)(GUU)-cytosine <-> S-Adenosyl-L-homocysteine + tRNA(Asn)(GUU)-5-methylcytosine
- S-Adenosyl-L-methionine + tRNA(Asp)(GUC)-cytosine <-> S-Adenosyl-L-homocysteine + tRNA(Asp)(GUC)-5-methylcytosine
- S-Adenosyl-L-methionine + tRNA(Arg)(GCG)-cytosine <-> S-Adenosyl-L-homocysteine + tRNA(Arg)(GCG)-5-methylcytosine
- S-Adenosyl-L-methionine + 1,3,7-Trimethyluric acid <-> S-Adenosyl-L-homocysteine + Theacrine
- S-Adenosyl-L-methionine + 7-Methylxanthine <-> S-Adenosyl-L-homocysteine + Theobromine

EC 2.1.1, Methyltransferases (SABIO-RK enzyme)
Class: Transferases > Transferring one-carbon groups > Methyltransferases